Reaction: 3,4-dihydroxyphenylacetaldehyde + NADP(+) + H2O = 2 H(+) + 3,4-dihydroxyphenylacetate + NADPH
Mass and charge balanced.

The same reaction in each source database:
- BiGG: 2 H+ + Nicotinamide adenine dinucleotide phosphate - reduced + 3-4-Dihydroxyphenylacetate = H2O H2O + Nicotinamide adenine dinucleotide phosphate + 3,4-Dihydroxyphenylacetaldehyde
- KEGG: 3,4-Dihydroxyphenylacetaldehyde + NADP+ + H2O <=> 3,4-Dihydroxyphenylacetate + NADPH + H+
- ModelSEED: H2O + NADP + Protocatechuatealdehyde = NADPH + 2 H+ + Homoprotocatechuate
- VMH: Water + Nicotinamide adenine dinucleotide phosphate + 3,4-Dihydroxyphenylacetaldehyde => 2 h + Nicotinamide adenine dinucleotide phosphate - reduced + (3,4-dihydroxyphenyl)acetate

Names: 34DHPLACOX LPAREN NADP RPAREN; 3,4-dihydroxyphenylacetaldehyde:NADP+ oxidoreductase; 3,4-Dihydroxyphenylacetaldehyde:NADP+ oxidoreductase; R03302; aldehyde dehydrogenase [NAD(P)(+)]
EC numbers: 1.2.1.5 (aldehyde dehydrogenase [NAD(P)(+)])
Source identifiers: BiGG 34DHPLACOX_NADP, KEGG R03302, ModelSEED rxn02365, VMH 34DHPLACOX_NADP_
MetaNetX MNXR94839
